Pathway: sphingolipid metabolism
Organism: Cryptococcus neoformans (strain H99 / ATCC 208821 / CBS 10515 / FGSC 9487) (Cryptococcus neoformans var. grubii serotype A)

Class: Lipid metabolism

Member: Ceramide glucosyltransferase, gene GCS1, UniProt J9W453, EC 2.4.1.80
  an N-acylsphing-4-enine + UDP-alpha-D-glucose = a beta-D-glucosyl-(1<->1')-N-acylsphing-4-enine + UDP + H(+) [RHEA:12088] PMID:16741577
  Location: Golgi apparatus membrane; Multi-pass membrane protein
  Evidence for the pathway: curator inference (PMID:16741577)
